Equation: an aralkylamine + 2 oxidized [azurin] + H2O = an aromatic aldehyde + 2 reduced [azurin] + NH4(+) + 2 H(+)
Left side:
- an aralkylamine [aralkylammonium]: CHEBI:88332; formula CH5NR, charge 1; SMILES *C[NH3+]
- H2O [water]: CHEBI:15377; formula H2O, charge 0; SMILES O
- 2 x oxidized [azurin]: GENERIC:11034; reactive part Cu(2+) (CHEBI:29036)
Right side:
- an aromatic aldehyde [arenecarbaldehyde]: CHEBI:33855; formula CHOR, charge 0; SMILES *C=O
- NH4(+) [ammonium]: CHEBI:28938; formula H4N, charge 1; SMILES [NH4+]
- 2 x reduced [azurin]: GENERIC:11035; reactive part Cu(+) (CHEBI:49552)
- 2 x H(+) [hydron]: CHEBI:15378; formula H, charge 1; SMILES [H+]
Reaction SMILES (left to right): *C[NH3+].[Cu+2].[Cu+2].[H]O[H]>>*C([H])=O.[Cu+].[Cu+].[H][N+]([H])([H])[H].[H+].[H+]
Status: approved, chemically balanced.
General form of 1 reaction(s):
- 2 oxidized [azurin] + tyramine + H2O = 2 reduced [azurin] + (4-hydroxyphenyl)acetaldehyde + NH4(+) + 2 H(+) (RHEA:57128)

Enzymes curated in Swiss-Prot (2 proteins, 1 organisms):
- Alcaligenes faecalis: aauA (P84887; experimental; PMID:16279953, PMID:9494080); aauB (P84888; experimental; PMID:9494080)

Literature: PMID:6830237, PMID:10506161, PMID:16279953, PMID:7547967, PMID:17087503, PMID:9494080

Enzyme classification: EC 1.4.9.2, aralkylamine dehydrogenase (azurin)
Gene Ontology function: GO:0030059 aralkylamine dehydrogenase (azurin) activity
Cross-references: MetaCyc ARALKYLAMINE-DEHYDROGENASE-RXN
Rhea entry RHEA:47796.
